MNXR100171: Heparan glucuronyltransferase II

Reaction: UDP (MNXM1102128) + Heparan sulfate, precursor 4 (MNXM11788) = UDP-alpha-D-glucuronate (MNXM1104890) + Heparan sulfate, precursor 3 (MNXM11787)
Not balanced or not checked.
Compounds:
- UDP (MNXM1102128; chebi:58223), C9H11N2O12P2, charge -3, SMILES O=C1C=CN([C@@H]2O[C@H](COP(=O)([O-])OP(=O)([O-])[O-])[C@@H](O)[C@H]2O)C(=O)N1
- Heparan sulfate, precursor 4 (MNXM11788; biggM:hs_pre4)
- UDP-alpha-D-glucuronate (MNXM1104890; chebi:58052), C15H19N2O18P2, charge -3, SMILES O=C1C=CN([C@@H]2O[C@H](COP(=O)([O-])OP(=O)([O-])O[C@H]3O[C@H](C(=O)[O-])[C@@H](O)[C@H](O)[C@H]3O)[C@@H](O)[C@H]2O)C(=O)N1
- Heparan sulfate, precursor 3 (MNXM11787; biggM:hs_pre3)

The same reaction in each source database:
- BiGG GLCAT7g (Heparan glucuronyltransferase II): H+ + Heparan sulfate, precursor 4 + UDP C9H11N2O12P2 = Heparan sulfate, precursor 3 + UDP-D-glucuronate
